Valine
Salmo salar, Comparative Toxicogenomics Database, MeSH D014633

Effects on cell and tissue processes:
- [Dichlorodiphenyl Dichloroethylene affects regulation of cellular amino acid metabolic process] which results in increased abundance of Valine, in Hepatocytes, Cells, Cultured (PMID 29148584)
